MNXR143454: Major Facilitator(MFS)

Reaction: 2-hydroxybutanoate (MNXM1363880) [side 1] + 2-oxoglutarate (MNXM1368744) [side 2] = 2-hydroxybutanoate (MNXM1363880) [side 2] + 2-oxoglutarate (MNXM1368744) [side 1]
Mass and charge balanced. Transport between compartments.
Compounds:
- 2-hydroxybutanoate (MNXM1363880; chebi:64552), C4H7O3, charge -1, SMILES CCC(O)C(=O)[O-]
- 2-oxoglutarate (MNXM1368744; chebi:16810), C5H4O5, charge -2, SMILES O=C([O-])CCC(=O)C(=O)[O-]
EC numbers: 2.A.1.13.1

The same reaction in each source database:
- BiGG r2109 (Major Facilitator(MFS)): 2-Oxoglutarate [cytosol] + 2 Hydroxybutyrate C4H7O3 [extracellular] = 2-Oxoglutarate [extracellular] + 2 Hydroxybutyrate C4H7O3 [cytosol]
